EC 3.2.1.4: cellulase (BRENDA) (part 7 of 49)
Reaction: endohydrolysis of (1->4)-beta-D-glucosidic linkages in cellulose, lichenin and cereal beta-D-glucans

Substrates and products (continued):
- 4-nitrophenyl beta-D-glucoside + H2O -> 4-nitrophenol + beta-D-glucose (product: 14% of the activity with carboxymethyl cellulose); Aspergillus niger, Aspergillus niger HO [Rawat 2015]
- 4-nitrophenyl beta-D-glucoside + H2O -> 4-nitrophenol + D-glucose (33.2% of the activity with carboxymethyl cellulose); bacterium enrichment culture [Wang 2015]
- 4-nitrophenyl cellobioside + H2O -> 4-nitrophenol + cellobiose; Pyrococcus horikoshii, Pyrococcus horikoshii DSM 12428, Pyrococcus furiosus, Bacillus subtilis, Bacillus subtilis JS2004 [Yang 2012, Bauer 1999, Kim 2010a, Zafar 2014]
- 4-nitrophenyl cellobioside + H2O -> ?; Desulfurococcaceae archaeon EBI-244 [Graham 2011]
- 4-nitrophenyl cellopentaoside + H2O -> 4-nitrophenol + cellopentaose; Pyrococcus furiosus [Bauer 1999]
- 4-nitrophenyl cellotetraoside + H2O -> 4-nitrophenol + cellotetraose; Pyrococcus furiosus [Bauer 1999]
- 4-nitrophenyl cellotrioside + H2O -> 4-nitrophenol + cellotriose; Pyrococcus furiosus [Bauer 1999]
- 4-nitrophenyl D-cellobioside + H2O -> 4-nitrophenol + cellobiose; Trichoderma reesei [Qi 2014]
- 4-nitrophenyl D-cellobioside + H2O -> 4-nitrophenol + D-cellobiose; uncultured bacterium [Zhou 2016]
- 6-chloro-4-methylumbelliferyl beta-cellobioside + H2O -> 6-chloro-4-methylumbelliferone + cellobiose; Cellulomonas fimi [Saxena 2018]
- 6-O-methylcellulose + H2O -> ? (6-O-methylcellulose having every structural unit of them regioselectively substituted; product: glycosidic bond between two adjacent substituted units can be cleaved to give oligomers with a degree of polymerization of ca. 8); Trichoderma viride [Nojiri 1990]
- acid swollen cellulose + H2O -> cellobiose + cellotriose (endoglucanase with exohydrolytic activity); Xylella fastidiosa [Wulff 2006]
- acid-swollen cellulose + H2O -> ?; Acetivibrio thermocellus, Acetivibrio thermocellus CelJ, [Eubacterium] cellulosolvens, Clostridium cellulovorans, Melanocarpus albomyces, Melanocarpus albomyces ALKO4237 [Arai 2003, Yoda 2005, Arai 2006, Miettinen-Oinonen 2004b]
- acid-swollen cellulose + H2O -> ? (activity of truncated enzyme form); Ruminococcus albus, Ruminococcus albus F-40 [Ohara 2000]
- acid-swollen cellulose + H2O -> ? (cleaved cellulose randomly); Clostridium cellulovorans [Arai 2006]
- alpha-cellulose + H2O -> ? (activity of the catalytic module EG1-CM is 58% of the activity with endoglucanase 1); Volvariella volvacea [Wu 2007]
- alpha-chitin + H2O -> ? (due to the binding, it seems chitin would be an inhibitor of Cel6B, Cel9A and Cel48A, but not of Cel6A and Cel5A); Thermobifida fusca [Li 2008a]
- amorphic Solca Floc cellulose + H2O -> ?; Melanocarpus albomyces, Melanocarpus albomyces ALKO4237 [Miettinen-Oinonen 2004b]
- amorphous cellulose + H2O -> ?; Bursaphelenchus xylophilus [Shibuya 2008]
- arabinan + H2O -> ?; Saccharolobus solfataricus [Maurelli 2008]
- arabinan + H2O -> ? (hydrolysed at 53% compared to the hydrolysis of carboxymethylcellulose); Saccharolobus solfataricus [Maurelli 2008]
- avicel + H2O -> ?; Trichoderma viride, Ruminiclostridium josui, Talaromyces funiculosus, Cellulomonas sp., Bacillus sp. (in: Bacteria), Bacillus sp. (in: Bacteria) HR68, Bacillus sp. (in: Bacteria) CH43, Brassica napus, Clostridium cellulovorans, Pyrococcus horikoshii, Trichoderma reesei, Melanocarpus albomyces, Pyrococcus horikoshii DSM 12428, Paenibacillus barcinonensis, Paenibacillus barcinonensis MG7, Trichoderma reesei QM6a, Bacillus subtilis, Bacillus subtilis JS2004, Thermochaetoides thermophila, Thermochaetoides thermophila CT2, Mycothermus thermophilus, Rasamsonia emersonii, Trichoderma atroviride, Xanthomonas campestris pv. campestris, Xanthomonas campestris pv. campestris DSM 3586, Thermotoga maritima, Pyrococcus horikoshii OT-3, Gloeophyllum trabeum, Thermothelomyces thermophilus [Voragen 1988, Fujino 1989, Sahasrabudhe 1987, Okada 1976, Fueloep 1996, Mawadza 2000, Molhoj 2001, Arai 2006, Kim 2007, Qin 2008, Szijarto 2008, Ando 2002, Asha 2012, Trudeau 2014, Zhang 2014a, Zafar 2014, Li 2003b, Silva 2013, Voutilainen 2010, Wolski 2016, Huang 2017, Rosseto 2016, Datta 2010, Berto 2019]
- avicel + H2O -> ? (12% of the activity with carboxymethyl cellulose); Ganoderma lucidum [Manavalan 2015]
- avicel + H2O -> ? (14% of the activity with carboxymethyl-cellulose); Phialophora sp. CGMCC 3328 [Zhao 2012]
- avicel + H2O -> ? (14% of the activity with carboxymethylcellulose); Bacillus amyloliquefaciens, Bacillus amyloliquefaciens DL-3 [Lee 2008]
- avicel + H2O -> ? (17.7% of the activity with carboxymethyl-cellulose); Phialophora sp. CGMCC 3328 [Zhao 2012]
- avicel + H2O -> ? (21.8% of the activity with carboxymethyl cellulose); bacterium enrichment culture [Wang 2015]
- avicel + H2O -> ? (21.8% of the activtiy with carboxymethyl cellulose); bacterium enrichment culture [Wang 2015]
- avicel + H2O -> ? (33% of the activity with carboxymethyl cellulose); Salipaludibacillus agaradhaerens, Salipaludibacillus agaradhaerens JAM-KU023 [Hirasawa 2006]
- avicel + H2O -> ? (55% of the activity with carboxymethyl cellulose); Xanthomonas sp. EC102 [Woo 2014]
- avicel + H2O -> ? (activity of the catalytic module EG1-CM is43% of the activity with endoglucanase 1); Volvariella volvacea [Wu 2007]
- avicel + H2O -> ? (cellulase I); Fusarium verticillioides [Matsumoto 1974]
- avicel + H2O -> ? (chimeric xylanase/endoglucanase); Cellulomonas fimi [Tomme 1994]
- avicel + H2O -> ? (endoglucanase 47); Fomitopsis palustris [Yoon 2007]
- avicel + H2O -> ? (endoglucanase I show very low activity); Acetivibrio thermocellus [Ng 1988]
- avicel + H2O -> ? (fusion enzyme (EG-M-Xyn) of endoglucanase (cellulase) from Teleogryllus emma and xylanase from Thermomyces lanuginosus); Teleogryllus emma [Chen 2018b]
- avicel + H2O -> ? (good substrate of isoforms cellulase II and III); Thermoascus aurantiacus [Shepherd 1981]
- avicel + H2O -> ? (low activity); Aspergillus aculeatus [Naika 2007]
- avicel + H2O -> ? (microcrystalline cellulose (Avicel) is subjected to 3 different pretreatments (acid, alkaline, and organic solvent) before exposure to amixture of cellulases); Trichoderma reesei [Bommarius 2008]
- avicel + H2O -> ? (microcrystalline cellulose, shows poor growth and enzyme production, relative activity 5.2%); Bacillus sp. (in: Bacteria), Bacillus sp. (in: Bacteria) CTP-09 [Saleem 2008]
- avicel + H2O -> ? (no hydrolysis); Ruminiclostridium cellobioparum, Acetivibrio thermocellus [Shima 1989, Joliff 1986]
- avicel + H2O -> ? (product: 8.1% of the activity with carboxymethyl cellulose); Actinomyces sp. 40, Actinomyces sp. 40 Korean Native Goat 40 [Kim 2016a]
- avicel + H2O -> ? (product: cellobiose + cellotetraose); Bacillus cellulyticus K-12 [Lee 1999]
- avicel + H2O -> ? (product: glucose + cellobiose + cellotriose + cellotetraose); Irpex lacteus [Kanda 1976]
- avicel + H2O -> ? (product: main product is cellobiose); Niallia circulans [Kim 1995]
- avicel + H2O -> ? (weak activity); Ruminiclostridium cellulolyticum, Acetivibrio thermocellus, Acetivibrio thermocellus CelJ [Gaudin 2000, Belaich 2002, Arai 2003]
- avicel + H2O -> cellobiose + ?; Pyrococcus horikoshii, Pyrococcus horikoshii OT-3 [Kim 2011b]
- avicel + H2O -> cellobiose + ? (the main product is cellobiose); Pyrococcus horikoshii, Pyrococcus horikoshii DSM 12428 [Kim 2010a]
- avicel + H2O -> cellobiose + cellotriose (cellooligosaccharides production from Avicel is detected only when 0.00185 mkat of Xf818his are employed, and not when 16.67 nkat are used. Endoglucanase with exohydrolytic activity); Xylella fastidiosa [Wulff 2006]
- avicel + H2O -> cellobiose + cellotriose (substrate concentration 1%, low activity); uncultured bacterium [Jensen 2018]
- avicel + H2O -> cellobiose + glucose (the main product is cellobiose together with a small amount of glucose, endoglucanase 35); Fomitopsis palustris [Yoon 2007]
- avicel + H2O -> D-glucose + ?; Fusarium oxysporum, Humicola insolens, Humicola insolens YH-8 [Olajuyigbe 2016, Hayashida 1980]
- Avicel PH-101 + H2O -> ? (low activity); uncultured bacterium [Zhao 2018]
- azurine-labelled hydroxyethylcellulose + H2O -> ?; Bacillus subtilis, Castellaniella defragrans, Halosimplex carlsbadense [Gagoski 2017]
- bacterial cellulose + H2O -> ?; Bacillus licheniformis, Bacillus licheniformis NCIMB 9375, Bacillus licheniformis Gibson 46, Bacillus licheniformis JCM 2505, Bacillus licheniformis NRRL NRS-1264, Bacillus licheniformis NBRC 12200, Bacillus licheniformis ATCC 14580, Bacillus licheniformis DSM 13 [de Araujo 2019]
- bacterial microcrystalline cellulose + H2O -> ?; Thermobifida fusca, Thermobifida fusca Cel9A [Zhou 2004]
- bacterial microcrystalline cellulose + H2O -> ? (weak activity); Ruminiclostridium cellulolyticum [Gaudin 2000]
- bacterial microcrystalline cellulose + H2O -> cellotetraose (weak activity; product: 83% cellotetraose + 11% cellotriose + 4% cellobiose); Ruminiclostridium cellulolyticum [Belaich 2002]
- bacterial micropcrystalline cellulose + H2O -> ?; Thermobifida fusca [Andre 2003]
- bagasse + H2O -> ? (steam-exploded bagasse); Bacillus subtilis [Deka 2013]
- ball-milled cellulose + H2O -> ?; Trichoderma reesei [Qin 2008]
- barley 1,3-1,4-beta glucan + H2O -> ?; Acetivibrio thermocellus [Fernandes 2016]
- barley beta-1,4-D-glucan + H2O -> ? (best endoglucanase substrate); Thermochaetoides thermophila [Hua 2018]
- barley beta-D-glucan + H2O -> ?; Saccharolobus solfataricus [Klose 2012]
- barley beta-glucan + H2O -> ?; Acetivibrio thermocellus, Rasamsonia emersonii, uncultured bacterium, Phanerodontia chrysosporium, Humicola insolens, Humicola insolens Y1, Aspergillus fischeri, Aspergillus fischeri P1, Mycothermus thermophilus, Aspergillus terreus, Aspergillus terreus NIH 2624, Cryptopygus antarcticus, Paenibacillus sp. Y2, Paenibacillus sp. M33, Talaromyces verruculosus, Thermotoga petrophila, Thermotoga petrophila DSM 13995, Geobacillus thermodenitrificans, Geobacillus thermodenitrificans T12 [Arai 2003, Wang 2014, Zhou 2016, Leis 2015, Huy 2016a, Xu 2015b, Liu 2015, Meleiro 2017, Segato 2017, Song 2017, Lee 2017, Kanchanadumkerng 2017, Dotsenko 2016, Ul Haq 2015, Daas 2018]
- barley beta-glucan + H2O -> ? (136% of the activity with carboxymethyl cellulose); Saccharolobus solfataricus [Klose 2012]
- barley beta-glucan + H2O -> ? (311% of the activity with carboxymethylcellulose); Paenibacillus sp. X4 [Lee 2018]
- barley beta-glucan + H2O -> ? (92% of the activity on carboxymethyl cellulose); Alicyclobacillus vulcanalis [Boyce 2015]
- barley beta-glucan + H2O -> ? (as AZCL beta-glucan); Cellulomonas fimi, Cellulomonas fimi NBRC 15513, Cellulomonas fimi NCIMB 8980, Cellulomonas fimi NCTC 7547, Cellulomonas fimi ATCC 484, Cellulomonas fimi JCM 1341, Cellulomonas fimi DSM 20113 [Saxena 2018]
- barley beta-glucan + H2O -> ? (best substrate); Saccharolobus shibatae, Saccharolobus shibatae B12, Saccharolobus shibatae DSM 5389 [Boyce 2018]
- barley beta-glucan + H2O -> ? (moderate activity); uncultured bacterium [Zhao 2018]
- barley beta-glucan + H2O -> ? (soluble substrate); Bacillus subtilis, Bacillus subtilis JA18 [Wang 2009a]
- barley beta-glucan + H2O -> ? (the highest specific activity toward polysaccharides occurs with mixed-linkage (1->3),(1->4)-beta-D-glucans such as barley beta-glucan and lichenan); Pyrococcus furiosus [Bauer 1999]
- barley beta-glucan + H2O -> cellobiose + cellotriose + D-glucose (best substrate, high activity, product analysis); uncultured archaeon [Suleiman 2019]
- barley beta-glucan + H2O -> D-glucose + ? (high activity); Fervidobacterium nodosum, Fervidobacterium nodosum ATCC 35602, Fervidobacterium nodosum DSM 5306 [Mohammad 2019]
- barley glucan + H2O -> ?; Bacillus subtilis, Bacillus subtilis BME-15 [Lin 2009]
- barley glucan + H2O -> ? (120% of the activity with carboxymethyl-cellulose); Phialophora sp. CGMCC 3328 [Zhao 2012]
- barley glucan + H2O -> ? (143% of the activity with carboxymethyl-cellulose); Phialophora sp. CGMCC 3328 [Zhao 2012]
- barley glucan + H2O -> ? (fusion enzyme (EG-M-Xyn) of endoglucanase (cellulase) from Teleogryllus emma and xylanase from Thermomyces lanuginosus); Teleogryllus emma [Chen 2018b]
- barley glucan + H2O -> ? (the enzyme (Cel-5A) affects beta-1,3-1,4-gulcan linkages, but not alpha-glucan linkages. Low efficiencies are associated with the beta-1,3, beta-1,4, and beta-1,6 glucan linkages); Bacillus subtilis, Bacillus subtilis 1AJ3 [Ma 2020]
- barley glucan + H2O -> ? (the enzyme hydrolyzes mixed linked beta-(1-3)(1-4) substrates such as barley glucan and lichenan more strongly than carboxymethylcellulose); Thermotoga maritima [Rahman 2002]
- beechwood xylan + H2O -> ? (10% of the activity with carboxymethyl cellulose); Xanthomonas sp. EC102 [Woo 2014]
- beechwood xylan + H2O -> ? (fusion enzyme (EG-M-Xyn) of endoglucanase (cellulase) from Teleogryllus emma and xylanase from Thermomyces lanuginosus); Teleogryllus emma [Chen 2018b]
- beechwood xylan + H2O -> ? (hydrolysed at 84% compared to the hydrolysis of carboxymethylcellulose); Saccharolobus solfataricus [Maurelli 2008]
- beta-1,4-D-glucan + H2O -> ?; Thermochaetoides thermophila [Zhou 2017]
- beta-1,4-D-glucan + H2O -> ? (bifunctional endoglucanase/xylanase enzyme); Thermochaetoides thermophila [Hua 2018]
- beta-1,4-D-xylan + H2O -> ? (bifunctional endoglucanase/xylanase enzyme); Thermochaetoides thermophila [Hua 2018]

References:
[Voragen 1988] Voragen, A.G.J.; Beldman, G.; Rombouts, F.M. Cellulases of a mutant strain of Trichoderma viride QM 9414 (1988), Methods Enzymol., 160, 243-251.
[Shima 1989] Shima, S.; Kato, J.; Igarashi, Y.; Kodama, T. Cloning and expression of a Clostridium cellobioparum cellulase gene and its excretion from Escherichia coli JM 109 (1989), J. Ferment. Bioeng., 68, 75-78.
[Fujino 1989] Fujino, T.; Sukhumavasi, J.; Sasaki, T.; Ohmiya, K.; Shimizu, S. Purification and properties of an endo-1,4-beta-glucanase from Clostridium josui (1989), J. Bacteriol., 171, 4076-4079.
[Ng 1988] Ng, T.K.; Zeikus, J.G. Endoglucanase from Clostridium thermocellum (1988), Methods Enzymol., 160, 351-355.
[Sahasrabudhe 1987] Sahasrabudhe, N.A.; Lachke, A.H.; Ranjekar, P.K. Characterization of the purified multifunctional cellulase component of Penicillium funiculosum (1987), Biotechnol. Lett., 9, 881-886.
[Joliff 1986] Joliff, G.; Beguin, P.; Juy, M.; Millet, J.; Ryter, A.; Poljak, R.; Aubert, J.P. Isolation, crystallization and properties of a new cellulase of Clostridium thermocellum overproduced in Escherichia coli (1986), Bio/Technology, 4, 896-900.
[Nojiri 1990] Nojiri, M.; Kondo, T. Application of regiosselectivity substituted methylcellulose to characterize the reaction mechanism of cellulase (1990), Macromolecules, 29, 2392-2395.
[Okada 1976] Okada, G. Enzymatic studies on a cellulase system of Trichoderma viride. IV. Purification and properties of a less-random type cellulase (1976), J. Biochem., 80, 913-922.
[Kanda 1976] Kanda, T.; Wakabayashi, K.; Nisizawa, K. Purification and properties of an endo-cellulase of avicelase type from Irpex lacteus (Polyporus tulipiferae) (1976), J. Biochem., 79, 977-988.
[Matsumoto 1974] Matsumoto, K.; Endo, Y.; Tamiya, N.; Kano, M.; Miyauchi, K.; Abe, J. Studies on cellulase produced by the phytopathogens. Purification and enzymatic properties of cellulase of Fusarium moniliforme (1974), J. Biochem., 76, 563-572.
[Tomme 1994] Tomme, P.; Gilkes, N.R.; Miller Jr., R.C.; Warren, A.J.; Kilburn, D.G. An internal cellulose-binding domain mediates adsorption of an engineered bifunctional xylanase/cellulase (1994), Protein Eng., 7, 117-123.
[Lee 1999] Lee, T.K.; Kim, C.H. Molecular cloning and expression of an endo-beta-1,4-D-glucanase I (avicelase I) gene from Bacillus cellulolyticus K-12 and characterization of the recombinant enzyme (1999), Appl. Biochem. Biotechnol., 80, 121-125.
[Kim 1995] Kim, C.H. Characterization and substrate specificity of an endo-beta-1,4-D-glucanase I (avicelase I) from an extracellular multienzyme complex of Bacillus circulans (1995), Appl. Environ. Microbiol., 61, 959-965.
[Fueloep 1996] Fueloep, L.; Tran, S.L.P.; Pragai, Z.; Felfoeldi, F.; Ponyi, T. Cloning and expression of a beta-1,4-endoglucanase gene from Cellulomonas sp. CelB7 in Escherichia coli. Purification and characterization of the recombinant enzyme (1996), FEMS Microbiol. Lett., 145, 355-360.
[Ohara 2000] Ohara, H.; Noguchi, J.; Karita, S.; Kimura, T.; Sakka, K.; Ohmiya, K. Sequence of egV and properties of EgV, a Ruminococcus albus endoglucanase containing a dockerin domain (2000), Biosci. Biotechnol. Biochem., 64, 80-88.
[Rahman 2002] Rahman, M.; Bhuiyan, S.H.; Nirasawa, S.; Kitaoka, M.; Hayashi, K. Characterization of an endo-beta-1,4-glucanase of Thermotoga maritima expressed in Escherichia coli (2002), J. Appl. Glycosci., 49, 487-495.
[Gaudin 2000] Gaudin, C.; Belaich, A.; Champ, S.; Belaich, J.P. CelE, a multidomain cellulase from Clostridium cellulolyticum: a key enzyme in the cellulosome? (2000), J. Bacteriol., 182, 1910-1915.
[Belaich 2002] Belaich, A.; Parsiegla, G.; Gal, L.; Villard, C.; Haser, R.; Belaich, J.P. Cel9M, a new family 9 cellulase of the Clostridium cellulolyticum cellulosome (2002), J. Bacteriol., 184, 1378-1384.
[Arai 2003] Arai, T.; Araki, R.; Tanaka, A.; Karita, S.; Kimura, T.; Sakka, K.; Ohmiya, K. Characterization of a cellulase containing a family 30 carbohydrate-binding module (CBM) derived from Clostridium thermocellum CelJ: importance of the CBM to cellulose hydrolysis (2003), J. Bacteriol., 185, 504-512.
[Mawadza 2000] Mawadza, C.; Hatti-Kaul, R.; Zvauya, R.; Mattiasson, B. Purification and characterization of cellulases produced by two Bacillus strains (2000), J. Biotechnol., 83, 177-187.
[Molhoj 2001] Molhoj, M.; Ulvskov, P.; Dal Degan, F. Characterization of a functional soluble form of a Brassica napus membrane-anchored endo-1,4-beta-glucanase heterologously expressed in Pichia pastoris (2001), Plant Physiol., 127, 674-684.
[Andre 2003] Andre, G.; Kanchanawong, P.; Palma, R.; Cho, H.; Deng, X.; Irwin, D.; Himmel, M.E.; Wilson, D.B.; Brady, J.W. Computational and experimental studies of the catalytic mechanism of Thermobifida fusca cellulase Cel6A (E2) (2003), Protein Eng., 16, 125-134.
[Yoda 2005] Yoda, K.; Toyoda, A.; Mukoyama, Y.; Nakamura, Y.; Minato, H. Cloning, sequencing, and expression of a Eubacterium cellulosolvens 5 gene encoding an endoglucanase (Cel5A) with novel carbohydrate-binding modules, and properties of Cel5A (2005), Appl. Environ. Microbiol., 71, 5787-5793.
[Zhou 2004] Zhou, W.; Irwin, D.C.; Escovar-Kousen, J.; Wilson, D.B. Kinetic studies of Thermobifida fusca Cel9A active site mutant enzymes (2004), Biochemistry, 43, 9655-9663.
[Hirasawa 2006] Hirasawa, K.; Uchimura, K.; Kashiwa, M.; Grant, W.D.; Ito, S.; Kobayashi, T.; Horikoshi, K. Salt-activated endoglucanase of a strain of alkaliphilic Bacillus agaradhaerens (2006), Antonie van Leeuwenhoek, 89, 211-219.
[Arai 2006] Arai, T.; Kosugi, A.; Chan, H.; Koukiekolo, R.; Yukawa, H.; Inui, M.; Doi, R.H. Properties of cellulosomal family 9 cellulases from Clostridium cellulovorans (2006), Appl. Microbiol. Biotechnol., 71, 654-660.
[Lee 2008] Lee, Y.J.; Kim, B.K.; Lee, B.H.; Jo, K.I.; Lee, N.K.; Chung, C.H.; Lee, Y.C.; Lee, J.W. Purification and characterization of cellulase produced by Bacillus amyoliquefaciens DL-3 utilizing rice hull (2008), Biores. Technol., 99, 378-386.
[Kim 2007] Kim, H.W.; Takagi, Y.; Hagihara, Y.; Ishikawa, K. Analysis of the putative substrate binding region of hyperthermophilic endoglucanase from Pyrococcus horikoshii (2007), Biosci. Biotechnol. Biochem., 71, 2585-2587.
[Wulff 2006] Wulff, N.A.; Carrer, H.; Pascholati, S.F. Expression and purification of cellulase Xf818 from Xylella fastidiosa in Escherichia coli (2006), Curr. Microbiol., 53, 198-203.
[Naika 2007] Naika, G.S.; Kaul, P.; Prakash, V. Purification and characterization of a new endoglucanase from Aspergillus aculeatus (2007), J. Agric. Food Chem., 55, 7566-7572.
[Wu 2007] Wu, S.; Ding, S.; Zhou, R.; Li, Z. Comparative characterization of a recombinant Volvariella volvacea endoglucanase I (EG1) with its truncated catalytic core (EG1-CM), and their impact on the bio-treatment of cellulose-based fabrics (2007), J. Biotechnol., 130, 364-369.
[Yoon 2007] Yoon, J.J.; Cha, C.J.; Kim, Y.S.; Son, D.W.; Kim, Y.K. The brown-rot basidiomycete Fomitopsis palustris has the endo-glucanases capable of degrading microcrystalline cellulose (2007), J. Microbiol. Biotechnol., 17, 800-805.
[Qin 2008] Qin, Y.; Wei, X.; Liu, X.; Wang, T.; Qu, Y. Purification and characterization of recombinant endoglucanase of Trichoderma reesei expressed in Saccharomyces cerevisiae with higher glycosylation and stability (2008), Protein Expr. Purif., 58, 162-167.
[Lin 2009] Lin, L.; Meng, X.; Liu, P.; Hong, Y.; Wu, G.; Huang, X.; Li, C.; Dong, J.; Xiao, L.; Liu, Z. Improved catalytic efficiency of endo-beta-1,4-glucanase from Bacillus subtilis BME-15 by directed evolution (2009), Appl. Microbiol. Biotechnol., 82, 671-679.
[Wang 2009a] Wang, Y.; Yuan, H.; Wang, J.; Yu, Z. Truncation of the cellulose binding domain improved thermal stability of endo-beta-1,4-glucanase from Bacillus subtilis JA18 (2009), Biores. Technol., 100, 345-349.
[Shibuya 2008] Shibuya, H.; Kikuchi, T. Purification and characterization of recombinant endoglucanases from the pine wood nematode Bursaphelenchus xylophilus (2008), Biosci. Biotechnol. Biochem., 72, 1325-1332.
[Li 2008a] Li, Y.; Wilson, D.B. Chitin binding by Thermobifida fusca cellulase catalytic domains (2008), Biotechnol. Bioeng., 100, 644-652.
[Maurelli 2008] Maurelli, L.; Giovane, A.; Esposito, A.; Moracci, M.; Fiume, I.; Rossi, M.; Morana, A. Evidence that the xylanase activity from Sulfolobus solfataricus Oalpha is encoded by the endoglucanase precursor gene (sso1354) and characterization of the associated cellulase activity (2008), Extremophiles, 12, 689-700.
[Szijarto 2008] Szijarto, N.; Siika-Aho, M.; Tenkanen, M.; Alapuranen, M.; Vehmaanperae, J.; Reczey, K.; Viikari, L. Hydrolysis of amorphous and crystalline cellulose by heterologously produced cellulases of Melanocarpus albomyces (2008), J. Biotechnol., 136, 140-147.
[Bommarius 2008] Bommarius, A.S.; Katona, A.; Cheben, S.E.; Patel, A.S.; Ragauskas, A.J.; Knudson, K.; Pu, Y. Cellulase kinetics as a function of cellulose pretreatment (2008), Metab. Eng., 10, 370-381.
[Saleem 2008] Saleem, M.; Akhtar, M.S.; Yasmin, R.; Zahid, M.; Malik, N.N.; Afzal, M.; Rajoka, M.I. Production, purification and characterization of beta-1,4-endoglucanase from a novel bacterial strain CTP-09 of a Bacillus sp (2008), Protein Pept. Lett., 15, 402-410.
[Graham 2011] Graham, J.E.; Clark, M.E.; Nadler, D.C.; Huffer, S.; Chokhawala, H.A.; Rowland, S.E.; Blanch, H.W.; Clark, D.S.; Robb, F.T. Identification and characterization of a multidomain hyperthermophilic cellulase from an archaeal enrichment (2011), Nat. Commun., 2, 375.
[Yang 2012] Yang, T.C.; Legault, S.; Kayiranga, E.A.; Kumaran, J.; Ishikawa, K.; Sung, W.L. The N-terminal beta-sheet of the hyperthermophilic endoglucanase from Pyrococcus horikoshii is critical for thermostability (2012), Appl. Environ. Microbiol., 78, 3059-3067.
[Bauer 1999] Bauer, M.W.; Driskill, L.E.; Callen, W.; Snead, M.A.; Mathur, E.J.; Kelly, R.M. An endoglucanase, EglA, from the hyperthermophilic archaeon Pyrococcus furiosus hydrolyzes beta-1,4 bonds in mixed-linkage (1-->3),(1-->4)-beta-D-glucans and cellulose (1999), J. Bacteriol., 181, 284-290.
[Ando 2002] Ando, S.; Ishida, H.; Kosugi, Y.; Ishikawa, K. Hyperthermostable endoglucanase from Pyrococcus horikoshii (2002), Appl. Environ. Microbiol., 68, 430-433.
[Klose 2012] Klose, H.; Röder, J.; Girfoglio, M.; Fischer, R.; Commandeur, U. Hyperthermophilic endoglucanase for in planta lignocellulose conversion (2012), Biotechnol. Biofuels, 5, 63.
[Kim 2010a] Kim, H.W.; Ishikawa, K. Complete saccharification of cellulose at high temperature using endocellulase and beta-glucosidase from Pyrococcus sp. (2010), J. Microbiol. Biotechnol., 20, 889-892.
[Wang 2014] Wang, K.; Luo, H.; Bai, Y.; Shi, P.; Huang, H.; Xue, X.; Yao, B. A thermophilic endo-1,4-beta-glucanase from Talaromyces emersonii CBS394.64 with broad substrate specificity and great application potentials (2014), Appl. Microbiol. Biotechnol., 98, 7051-7060.
[Asha 2012] Asha, B.M.; Revathi, M.; Yadav, A.; Sakthivel, N. Purification and characterization of a thermophilic cellulase from a novel cellulolytic strain, Paenibacillus barcinonensis (2012), J. Microbiol. Biotechnol., 22, 1501-1509.
[Deka 2013] Deka, D.; Jawed, M.; Goyal, A. Purification and characterization of an alkaline cellulase produced by Bacillus subtilis (AS3) (2013), Prep. Biochem. Biotechnol., 43, 256-270.
[Rawat 2015] Rawat, R.; Kumar, S.; Chadha, B.S.; Kumar, D.; Oberoi, H.S. An acidothermophilic functionally active novel GH12 family endoglucanase from Aspergillus niger HO: purification, characterization and molecular interaction studies (2015), Antonie Van Leeuwenhoek, 107, 103-117.
[Qi 2014] Qi, F.; Zhang, W.; Zhang, F.; Chen, G.; Liu, W Deciphering the effect of the different N-glycosylation sites on the secretion, activity, and stability of cellobiohydrolase I from Trichoderma reesei (2014), Appl. Environ. Microbiol., 80, 3962-3971.
[Boyce 2015] Boyce, A.; Walsh, G. Characterisation of a novel thermostable endoglucanase from Alicyclobacillus vulcanalis of potential application in bioethanol production (2015), Appl. Microbiol. Biotechnol., 99, 7515-7525.
[Kim 2016a] Kim, S.C.; Kang, S.H.; Choi, E.Y.; Hong, Y.H.; Bok, J.D.; Kim, J.Y.; Lee, S.S.; Choi, Y.J.; Choi, I.S.; Cho, K.K. Cloning and characterization of an endoglucanase gene from Actinomyces sp. Korean Native Goat 40 (2016), Asian-Australas. J. Anim. Sci., 29, 126-133.
[Olajuyigbe 2016] Olajuyigbe, F.; Nlekerem, C.; Ogunyewo, O. Production and characterization of highly thermostable beta-glucosidase during the biodegradation of methyl cellulose by Fusarium oxysporum (2016), Biochem. Res. Int., 2016, 3978124.
[Trudeau 2014] Trudeau, D.L.; Lee, T.M.; Arnold, F.H. Engineered thermostable fungal cellulases exhibit efficient synergistic cellulose hydrolysis at elevated temperatures (2014), Biotechnol. Bioeng., 111, 2390-2397.
[Zhou 2016] Zhou, Y.; Wang, X.; Wei, W.; Xu, J.; Wang, W.; Xie, Z.; Zhang, Z.; Jiang, H.; Wang, Q.; Wei, C. A novel efficient beta-glucanase from a paddy soil microbial metagenome with versatile activities (2016), Biotechnol. Biofuels, 9, 36.
[Leis 2015] Leis, B.; Heinze, S.; Angelov, A.; Pham, V.T.; Thuermer, A.; Jebbar, M.; Golyshin, P.N.; Streit, W.R.; Daniel, R.; Liebl, W. Functional screening of hydrolytic activities reveals an extremely thermostable cellulase from a deep-sea archaeon (2015), Front. Bioeng. Biotechnol., 3, 95.
[Wang 2015] Wang, M.; Lai, G.L.; Nie, Y.; Geng, S.; Liu, L.; Zhu, B.; Shi, Z.; Wu, X.L. Synergistic function of four novel thermostable glycoside hydrolases from a long-term enriched thermophilic methanogenic digester (2015), Front. Microbiol., 6, 509.
[Manavalan 2015] Manavalan, T.; Manavalan, A.; Thangavelu, K.P.; Heese, K. Characterization of a novel endoglucanase from Ganoderma lucidum (2015), J. Basic Microbiol., 55, 761-771.
[Huy 2016a] Huy, N.D.1; Nguyen, C.L.; Park, H.S.; Loc, N.H.; Choi, M.S.; Kim, D.H.; Seo, J.W.; Park, S.M. Characterization of a novel manganese dependent endoglucanase belongs in GH family 5 from Phanerochaete chrysosporium (2016), J. Biosci. Bioeng., 121, 154-159.
[Zhang 2014a] Zhang, S.; Wang, Y.; Song, X.; Hong, J.; Zhang, Y.; Yao, L. Improving Trichoderma reesei Cel7B thermostability by targeting the weak spots (2014), J. Chem. Inf. Model., 54, 2826-2833.
[Zafar 2014] Zafar, M.; Ahmed, S.; Khan, M.I.; Jamil, A. Recombinant expression and characterization of a novel endoglucanase from Bacillus subtilis in Escherichia coli (2014), Mol. Biol. Rep., 41, 3295-3302.
[Xu 2015b] Xu, X.; Li, J.; Zhang, W.; Huang, H.; Shi, P.; Luo, H.; Liu, B.; Zhang, Y., Zhang, Z., Fan, Y.; Yao, B. A neutral thermostable beta-1,4-glucanase from Humicola insolens Y1 with potential for applications in various industries (2015), PLoS One, 10, e0124925.
[Liu 2015] Liu, Y.; Dun, B.; Shi, P.; Ma, R.; Luo, H.; Bai, Y.; Xie, X.; Yao, B. A novel GH7 endo-beta-1,4-glucanase from Neosartorya fischeri P1 with good thermostability, broad substrate specificity and potential application in the brewing industry (2015), PLoS ONE, 10, e0137485.
[Woo 2014] Woo, M.H.; Chang, Y.H.; Lee, H.S.; Pak, P.J.; Kim, J.S.; Chung, N. First thermostable endo-beta-1,4-glucanase from newly isolated Xanthomonas sp. EC102 (2014), Protein J., 33, 110-117.
[Zhao 2012] Zhao, J.; Shi, P.; Li, Z.; Yang, P.; Luo, H., Bai, Y., Wang, Y.; Yao, B. Two neutral thermostable cellulases from Phialophora sp. G5 act synergistically in the hydrolysis of filter paper (2012), Bioresour. Technol., 121, 404-410.
[Hayashida 1980] Hayashida, S.; Yoshioka, H. Production and purification of thermostable cellulases from Humicola insolens YH-8 (1980), Agric. Biol. Chem., 44, 1721-1728 .
[Meleiro 2017] Meleiro, L.; Carli, S.; Fonseca-Maldonado, R.; da Silva Torricillas, M.; Zimbardi, A.; Ward, R.; Jorge, J.; Furriel, R. Overexpression of a cellobiose-glucose-halotolerant endoglucanase from Scytalidium thermophilum (2017), Appl. Biochem. Biotechnol., 185, 316-333.
[Shepherd 1981] Shepherd, M.G.; Tong, C.C.; Cole, A.L. Substrate specificity and mode of action of the cellulases from the thermophilic fungus Thermoascus aurantiacus (1981), Biochem. J., 193, 67-74 .
[Li 2003b] Li, D.; Lu, M.; Li, Y.; Lu, J. Purification and characterization of an endocellulase from the thermophilic fungus Chaetomium thermophilum CT2 (2003), Enzyme Microb. Technol., 33, 932-937 .
[Miettinen-Oinonen 2004b] Miettinen-Oinonen, A.; Londesborough, J.; Joutsjoki, V.; Lantto, R.; Vehmaanpera, J. Three cellulases from Melanocarpus albomyces for textile treatment at neutral pH (2004), Enzyme Microb. Technol., 34, 332-341 .
[Silva 2013] Silva, J.C.; Guimaraes, L.H.; Salgado, J.C.; Furriel, R.P.; Polizeli, M.L.; Rosa, J.C.; Jorge, J.A. Purification and biochemical characterization of glucose-cellobiose-tolerant cellulases from Scytalidium thermophilum (2013), Folia Microbiol. (Praha), 58, 561-568 .
[Voutilainen 2010] Voutilainen, S.; Murray, P.; Tuohy, M.; Koivula, A. Expression of Talaromyces emersonii cellobiohydrolase Cel7A in Saccharomyces cerevisiae and rational mutagenesis to improve its thermostability and activity (2010), Protein Eng. Des. Sel., 23, 69-79 .
[Wolski 2016] Wolski, P.; Dana, C.; Clark, D.; Blanch, H. Engineering ionic liquid-tolerant cellulases for biofuels production (2016), Protein Eng. Des. Sel., 29, 117-122 .
[Fernandes 2016] Fernandes, V.; Costa, M.; Ribeiro, T.; Serrano, L.; Cardoso, V.; Santos, H.; Lordelo, M.; Ferreira, L.; Fontes, C. 1,3-1,4-beta-Glucanases and not 1,4-beta-glucanases improve the nutritive value of barley-based diets for broilers (2016), Anim. Feed Sci. Technol., 211, 153-163 .
[Huang 2017] Huang, X.M.; Li, Q.Q.; Chen, X.L.; Fan, J.X.; Xu, X.H.; Sun, X.D.; Li, D.Y.; Zhao, H.X. Expression and characteristics of an endoglucanase from Trichoderma atroviride (TaEGII) in Saccharomyces cerevisiae (2017), Appl. Biochem. Biotechnol., 182, 1158-1170 .
[Kim 2011b] Kim, H.; Ishikawa, K. Functional analysis of hyperthermophilic endocellulase from Pyrococcus horikoshii by crystallographic snapshots (2011), Biochem. J., 437, 223-230 .
[Segato 2017] Segato, F.; Dias, B.; Berto, G.L.; de Oliveira, D.M.; De Souza, F.H.M.; Citadini, A.P.; Murakami, M.T.; Damasio, A.R.L.; Squina, F.M.; Polikarpov, I. Cloning, heterologous expression and biochemical characterization of a non-specific endoglucanase family 12 from Aspergillus terreus NIH2624 (2017), Biochim. Biophys. Acta, 1865, 395-403 .
[Rosseto 2016] Rosseto, F.R.; Manzine, L.R.; de Oliveira Neto, M.; Polikarpov, I. Biophysical and biochemical studies of a major endoglucanase secreted by Xanthomonas campestris pv. campestris (2016), Enzyme Microb. Technol., 91, 1-7 .
[Datta 2010] Datta, S.; Holmes, B.; Park, J.; Chen, Z.; Dibble, D.; Hadi, M.; Blanch, H.; Simmons, B.; Sapra, R. Ionic liquid tolerant hyperthermophilic cellulases for biomass pretreatment and hydrolysis (2010), Green Chem., 12, 338-345 .
[Song 2017] Song, J.M.; Hong, S.K.; An, Y.J.; Kang, M.H.; Hong, K.H.; Lee, Y.H.; Cha, S.S. Genetic and structural characterization of a thermo-tolerant, cold-active, and acidic endo-beta-1,4-glucanase from Antarctic springtail, Cryptopygus antarcticus (2017), J. Agric. Food Chem., 65, 1630-1640 .
[Lee 2017] Lee, J.; Seo, G.; An, S.; Kim, H. A cold-active acidophilic endoglucanase of Paenibacillus sp. Y2 isolated from soil in an alpine region (2017), J. Appl. Biol. Chem., 60, 257-263 .
[Kanchanadumkerng 2017] Kanchanadumkerng, P.; Sakka, M.; Sakka, K.; Wiwat, C. Characterization of endoglucanase from Paenibacillus sp. M33, a novel isolate from a freshwater swamp forest (2017), J. Basic Microbiol., 57, 121-131 .
[Zhou 2017] Zhou, Q.; Ji, P.; Zhang, J.; Li, X.; Han, C. Characterization of a novel thermostable GH45 endoglucanase from Chaetomium thermophilum and its biodegradation of pectin (2017), J. Biosci. Bioeng., 124, 271-276 .
[Gagoski 2017] Gagoski, D.; Shi, Z.; Nielsen, L.K.; Vickers, C.E.; Mahler, S.; Speight, R.; Johnston, W.A.; Alexandrov, K. Cell-free pipeline for discovery of thermotolerant xylanases and endo-1,4-beta-glucanases (2017), J. Biotechnol., 259, 191-198 .
[Lee 2018] Lee, J.P.; Kim, Y.A.; Kim, S.K.; Kim, H. Characterization of a multimodular endo-beta-1,4-glucanase (Cel9K) from Paenibacillus sp. X4 with a potential additive for saccharification (2018), J. Microbiol. Biotechnol., 28, 588-596 .
[Dotsenko 2016] Dotsenko, A.; Gusakov, A.; Rozhkova, A.; Sinitsyna, O.; Nemashkalov, V.; Sinitsyn, A. Effect of N-linked glycosylation on the activity and other properties of recombinant endoglucanase IIa (Cel5A) from Penicillium verruculosum (2016), Protein Eng. Des. Sel., 29, 495-501 .
[Ul Haq 2015] Ul Haq, I.; Muneer, B.; Hussain, Z.; Khan, M.; Afzal, S.; Majeed, S.; Akram, F.; Akmal, S. Thermodynamic and saccharification analysis of cloned GH12 endo-1,4-beta-glucanase from Thermotoga petrophila in a mesophilic host (2015), Protein Pept. Lett., 22, 785-794 .
[Suleiman 2019] Suleiman, M.; Schroeder, C.; Klippel, B.; Schaefers, C.; Krueger, A.; Antranikian, G. Extremely thermoactive archaeal endoglucanase from a shallow marine hydrothermal vent from Vulcano Island (2019), Appl. Microbiol. Biotechnol., 103, 1267-1274 .
[de Araujo 2019] de Araujo, E.A.; de Oliveira Neto, M.; Polikarpov, I. Biochemical characterization and low-resolution SAXS structure of two-domain endoglucanase BlCel9 from Bacillus licheniformis (2019), Appl. Microbiol. Biotechnol., 103, 1275-1287 .
[Saxena 2018] Saxena, H.; Hsu, B.; de Asis, M.; Zierke, M.; Sim, L.; Withers, S.G.; Wakarchuk, W. Characterization of a thermostable endoglucanase from Cellulomonas fimi ATCC484 (2018), Biochem. Cell Biol., 96, 68-76 .
[Daas 2018] Daas, M.J.A.; Nijsse, B.; van de Weijer, A.H.P.; Groenendaal, B.W.A.J.; Janssen, F.; van der Oost, J.; van Kranenburg, R. Engineering Geobacillus thermodenitrificans to introduce cellulolytic activity; expression of native and heterologous cellulase genes (2018), BMC Biotechnol., 18, 42 .
[Berto 2019] Berto, G.L.; Velasco, J.; Tasso Cabos Ribeiro, C.; Zanphorlin, L.M.; Noronha Domingues, M.; Tyago Murakami, M.; Polikarpov, I.; de Oliveira, L.C.; Ferraz, A.; Segato, F. Functional characterization and comparative analysis of two heterologous endoglucanases from diverging subfamilies of glycosyl hydrolase family 45 (2019), Enzyme Microb. Technol., 120, 23-35 .
[Chen 2018b] Chen, C.C.; Gao, G.J.; Kao, A.L.; Tsai, Z.C. Bi-functional fusion enzyme (EG-M-Xyn)EG-M-Xyn displaying endoglucanase and xylanase activities and its utility in improving lignocellulose degradation (2018), Int. J. Biol. Macromol., 111, 722-729 .
[Hua 2018] Hua, C.; Li, W.; Han, W.; Wang, Q.; Bi, P.; Han, C.; Zhu, L. Characterization of a novel thermostable GH7 endoglucanase from Chaetomium thermophilum capable of xylan hydrolysis (2018), Int. J. Biol. Macromol., 117, 342-349 .
[Zhao 2018] Zhao, J.; Guo, C.; Zhang, L.; Tian, C. Biochemical and functional characterization of a novel thermoacidophilic, heat and halo-ionic liquids tolerant endo-beta-1,4-glucanase from saline-alkaline lake soil microbial metagenomic DNA (2018), Int. J. Biol. Macromol., 118, 1035-1044 .
[Boyce 2018] Boyce, A.; Walsh, G. Expression and characterisation of a thermophilic endo-1,4-beta-glucanase from Sulfolobus shibatae of potential industrial application (2018), Mol. Biol. Rep., 45, 2201-2211 .
[Jensen 2018] Jensen, M.S.; Fredriksen, L.; MacKenzie, A.K.; Pope, P.B.; Leiros, I.; Chylenski, P.; Williamson, A.K.; Christopeit, T.; Ostby, H.; Vaaje-Kolstad, G.; Eijsink, V.G.H. Discovery and characterization of a thermostable two-domain GH6 endoglucanase from a compost metagenome (2018), PLoS ONE, 13, e0197862 .
[Mohammad 2019] Mohammad, S.F.; Feng, Y.; Yang, G. Optimization of cell culture and cell disruption processes to enhance the production of thermophilic cellulase FnCel5A in E.coli using response surface methodology (2019), PLoS ONE, 14, e0210595 .
[Ma 2020] Ma, L.; Aizhan, R.; Wang, X.; Yi, Y.; Shan, Y.; Liu, B.; Zhou, Y.; Lue, X. Cloning and characterization of low-temperature adapted GH5-CBM3 endo-cellulase from Bacillus subtilis 1AJ3 and their application in the saccharification of switchgrass and coffee grounds (2020), AMB Express, 10, 42.